Category: Trasferrin-mediated Heptapeptide-decorated Nanodrug (THN)
Organism: Homo sapiens
Source: TCDB, family

Members (2):
TFR2, TFRC